UMP biosynthesis via de novo pathway in Escherichia coli (strain UTI89 / UPEC)

Class: Pyrimidine metabolism

Sub-pathway: (S)-dihydroorotate from bicarbonate
Step 2 of 3: Aspartate carbamoyltransferase catalytic subunit, gene pyrB (UTI89_C4851), UniProt Q1R309, EC 2.1.3.2
  carbamoyl phosphate + L-aspartate = N-carbamoyl-L-aspartate + phosphate + H(+) [RHEA:20013]
  Function: Catalyzes the condensation of carbamoyl phosphate and aspartate to form carbamoyl aspartate and inorganic phosphate, the committed step in the de novo pyrimidine nucleotide biosynthesis pathway.
  Evidence for the pathway: by sequence model
Step 3 of 3: Dihydroorotase, gene pyrC (UTI89_C1187), UniProt Q1RD95, EC 3.5.2.3
  (S)-dihydroorotate + H2O = N-carbamoyl-L-aspartate + H(+) [RHEA:24296]
  Cofactors: Zn(2+)
  Function: Catalyzes the reversible cyclization of carbamoyl aspartate to dihydroorotate.
  Evidence for the pathway: by sequence model

Sub-pathway: orotate from (S)-dihydroorotate (quinone route)
Step 1 of 1: Dihydroorotate dehydrogenase (quinone), gene pyrD (UTI89_C1010), UniProt Q1RDR9, EC 1.3.5.2
  (S)-dihydroorotate + a quinone = orotate + a quinol [RHEA:30187]
  Cofactors: FMN
  Location: Cell membrane; Peripheral membrane protein
  Evidence for the pathway: by sequence model

Sub-pathway: UMP from orotate
Step 2 of 2: Orotidine 5'-phosphate decarboxylase, gene pyrF (UTI89_C1552), UniProt Q1RC84, EC 4.1.1.23
  orotidine 5'-phosphate + H(+) = UMP + CO2 [RHEA:11596]
  Evidence for the pathway: by sequence model
